A human network variation map (an asterisk marks a variant)

## Members
* EGF-EGFR-RAS-ERK signaling pathway (N00001): EGF -> EGFR -> GRB2 -> SOS -> RAS -> RAF -> MEK -> ERK -> CCND1
* Mutation-activated EGFR to RAS-ERK signaling pathway (N00014): EGFR* -> GRB2 -> SOS -> RAS -> RAF -> MEK -> ERK -> CCND1
* EGFR-overexpression to RAS-ERK signaling pathway (N00041): EGFR* -> GRB2 -> SOS -> RAS -> RAF -> MEK -> ERK
* ERBB2-overexpression to RAS-ERK signaling pathway (N00022): EGF -> (ERBB2*+EGFR) -> GRB2 -> SOS -> RAS -> RAF -> MEK -> ERK
* RET fusion kinase to RAS-ERK signaling pathway (N00008): RET* -> RAS -> RAF -> MEK -> ERK
* EML4-ALK fusion kinase to RAS-ERK signaling pathway (N00007): EML4-ALK -> RAS -> RAF -> MEK -> ERK -> CCND1
* Mutation-activated KRAS/NRAS to ERK signaling pathway (N00012): (KRAS*,NRAS*) -> RAF -> MEK -> ERK -> CCND1
* HGF-MET-RAS-ERK signaling pathway (N00216): HGF -> MET -> GRB2 -> SOS -> RAS -> RAF -> MEK -> ERK
* Mutation-activated MET to RAS-ERK signaling pathway (N01062): MET* -> GRB2 -> SOS -> RAS -> RAF -> MEK -> ERK
* EGF-EGFR-PLCG-ERK signaling pathway (N00023): EGF -> EGFR -> PLCG -> IP3 -> (Ca2+,DAG) -> PKC -> RAF -> MEK -> ERK -> CCND1
* Mutation-activated EGFR to PLCG-ERK signaling pathway (N00024): EGFR* -> PLCG -> IP3 -> (Ca2+,DAG) -> PKC -> RAF -> MEK -> ERK -> CCND1
* EML4-ALK fusion kinase to PLCG-ERK signaling pathway (N00025): EML4-ALK -> PLCG -> IP3 -> (Ca2+,DAG) -> PKC -> RAF -> MEK -> ERK -> CCND1
* EGF-EGFR-PI3K signaling pathway (N00033): EGF -> EGFR -> PI3K -> PIP3 -> AKT -| BAD
* Mutation-activated EGFR to PI3K signaling pathway (N00036): EGFR* -> PI3K -> PIP3 -> AKT -| BAD
* EML4-ALK fusion kinase to PI3K signaling pathway (N00047): EML4-ALK -> PI3K -> PIP3 -> AKT -| BAD
* Mutation-activated KRAS/NRAS to PI3K signaling pathway (N00032): (KRAS*,NRAS*) -> PI3K -> PIP3 -> AKT -| BAD
* HGF-MET-PI3K signaling pathway (N00043): HGF -> MET -> GAB1 -> PI3K -> PIP3 -> AKT -| BAD
* Mutation-activated MET to PI3K signaling pathway (N01063): MET* -> GAB1 -> PI3K -> PIP3 -> AKT -> MTOR
* EGF-EGFR-RAS-RASSF1 signaling pathway (N00096): EGF -> EGFR -> GRB2 -> SOS -> RAS -> (RASSF1+RASSF5) -> STK4
* Loss of RASSF1 to RAS-RASSF1 signaling pathway (N00097): RAS // (RASSF1*+RASSF5) // STK4
* Cytokine-Jak-STAT signaling pathway (N00053): Cytokine -> Receptor -> JAK -> STAT => PIM1
* EML4-ALK fusion kinase to Jak-STAT signaling pathway (N00105): EML4-ALK -> JAK3 -> STAT3,STAT5
* MDM2-p21-Cell cycle G1/S (N00066): CDKN2A -| MDM2 -| TP53 => CDKN1A -| (CCND+CDK4/6) -> RB1 // E2F
* Mutation-inactivated p16(INK4a) to p16-cell cycle G1/S (N00070): CDKN2A* // (CCND+CDK4/6) -> RB1 // E2F
* Mutation-inactivated TP53 to transcription (N00115): TP53* // (CDKN1A,GADD45,BAX,BAK1,DDB2,POLK)

Name of this map: Non-small cell lung cancer
KEGG network variation map nt06266, Homo sapiens
Category: Disease view; Cancer

## Diseases
* Non-small cell lung cancer (H00014)

## Cross-references
* PATH: hsa05223
